One subsystem of OptFlux repository model iCyj826, a genome-scale metabolic model of an organism that the file does not name: 1 reaction and 2 genes.
The model file names no subsystems; reactions are grouped by the subsystem or pathway that their identifiers have in BiGG, VMH, KEGG or MetaCyc, so a group may be only a fragment of its pathway.

- FAD + Succinate → FADH2 + Fumarate in the cytosol. Succinate:(acceptor) oxidoreductase (EC 1.3.99.1), encoded by Cyan7822_1551 and Cyan7822_3071.

Genes: Cyan7822_1551, Cyan7822_3071

Subsystem: Carbon fixation pathways in prokaryotes